A lipid-related gene of Saccharomyces cerevisiae S288c (LIPID MAPS Proteome Database).

EC Number: 2.3.-.-
Similarity: Belongs to the 1-acyl-sn-glycerol-3-phosphate acyltransferase family. {ECO:0000305}.
Subcellular Location: Membrane {ECO:0000305}; Multi-pass membrane protein {ECO:0000305}.
Reactome pathways: Glycerophospholipid biosynthesis; Phospholipid metabolism; Synthesis of PA; Triglyceride Biosynthesis
GO function: transferase activity, transferring acyl groups (ISS)
GO process: phospholipid biosynthetic process (ISS)
GO component: integral component of membrane (IEA)
Domains: Phospholipid/glycerol acyltransferase

The entry described above is YDR018C, putative acyltransferase (Saccharomyces cerevisiae S288c).